# L-cystine ABC transporter complex
Organism: Escherichia coli K-12
Complex Portal accession: CPX-4406
Also called: FliY-YecC-YecS complex
Assembly: Heteropentamer

High affinity L-cystine and L-cysteine transporter, will also import DL-2,6-diaminopimelic acid and L-cystathionine. Member of the ATP-binding cassette (ABC) superfamily of transporters, prokaryote-type (PK-type) subfamily.

Properties: ATP-binding cassette (ABC) transporters are integral membrane proteins that actively transport molecules across the lipid membrane against a concentration gradient, using the energy derived from the hydrolysis of ATP. ABC transporters are composed of two transmembrane domains (TMDs) which are the integral membrane proteins and two nucleotide binding domain (NBDs) proteins associated with the TMDs on one side of the membrane. The TMDs form the transport channel and consist of several membrane-spanning alpha-helices. The NBDs bind and hydrolyse ATP. ATP binding induces conformational changes in the NBDs, forcing them into closer contact and forming the characteristic nucleotide sandwich dimer. This then causes a conformational change in the TMDs which results in the opening of the transport channel. The PK-type ABC transporters are importers that require additional periplasmic binding proteins to recruit substrates from the extracellular space and deliver them to the core transporter. Typically each component in PK-type ABC transporters is a separate protein, arising from an individual gene in an operon coding for the complete transporter.

Gene Ontology: ATPase activity (GO:0016887); ATP binding (GO:0005524); ATP-binding cassette (ABC) transporter complex, substrate-binding subunit-containing (GO:0055052); L-cysteine binding (GO:1902485); L-cystine transmembrane transporter activity (GO:0015184); ATPase-coupled cysteine transmembrane transporter activity (GO:0033230); cysteine transmembrane transport (GO:1903712)

Components:
- tcyJ (L-cystine-binding protein TcyJ, UniProt P0AEM9), 1 copy
- tcyL (L-cystine transport system permease protein TcyL, UniProt P0AFT2), 2 copies
- tcyN (L-cystine transport system ATP-binding protein TcyN, UniProt P37774), 2 copies

Ligands: L‐cystine (CHEBI:16283); L‐cysteine (CHEBI:17561); 2,6-diaminopimelic acid (CHEBI:23673); L‐cystathionine (CHEBI:17482)
EC: 7.4.2.12
Rhea reactions: RHEA:62576
Evidence: biological system reconstruction evidence based on inference from background scientific knowledge used in manual assertion (ECO:0005547)
References: PMID 25139244, PMID 18634750